Organism: Mus musculus
Assembly: Homodimer

Components:
- Npr1 (Atrial natriuretic peptide receptor 1, UniProt P18293), 2 copies

Ligands: Chloride ion (CHEBI:15422); ATP (CHEBI:15422; ANP (P05125-PRO_0000391784)
EC: 4.6.1.2
Rhea reactions: RHEA:13665
Evidence: biological system reconstruction evidence based on orthology evidence used in manual assertion (ECO:0005544)
References: PMID 14600147, PMID 15117952, PMID 10894551

Complex: ANPR-A receptor complex
Complex Portal accession: CPX-34
Also called: NPR1 receptor complex

Dimeric receptor complex expressed in the atrium. Binding of the ligand AMP in response to atrial distension (high blood volume) plays a major role in the regulation of blood pressure and salt-fluid volume homeostasis. Binding of ANP to ANPR-A dimer activates the receptor and stimulates its guanylate cyclase activity, thereby elevating intracellular cGMP levels. cGMP, in return mediates the hormonal actions through cGMP-regulated ion channels, protein kinases and phosphodiesterases. The end result is a reduction in blood volume and, therefore, a reduction in cardiac output and systemic blood pressure.

Properties: The ANPR-A dimer complex is composed of two ANPR-A molecules. The ANPR-A monomer has a membrane-distal and a membrane-proximal domain, each consisting of a central beta-sheet surrounded by alpha helices. The ANPR-A monomers form a head-to-head dimer through their membrane distal domains. The membrane-distal domains also bind chloride ions, necessary for ANP binding. ANP binding induces structural changes to the ANPR-A dimer. These involve a shift of the relative positions of the two ANPR-A monomers. This brings two active sites of the GCase domains to optimal proximity and orientation, thereby giving rise to the GCase catalytic activity.

Gene Ontology: ANPR-A receptor complex (GO:1990620); natriuretic peptide receptor activity (GO:0016941); guanylate cyclase activity (GO:0004383); peptide binding (GO:0042277); receptor guanylyl cyclase signaling pathway (GO:0007168); regulation of blood pressure (GO:0008217)